Equation: P(1),P(5)-bis(5'-adenosyl) pentaphosphate + H2O = ADP + ATP + 2 H(+)
Left side:
- P(1),P(5)-bis(5'-adenosyl) pentaphosphate [P1,P5-bis(5'-adenosyl) pentaphosphate(5−)]: CHEBI:62041; formula C20H24N10O22P5, charge -5; SMILES Nc1ncnc2c1ncn2[C@@H]1O[C@H](COP(=O)([O-])OP(=O)([O-])OP(=O)([O-])OP(=O)([O-])OP(=O)([O-])OC[C@H]2O[C@@H](n3cnc4c(N)ncnc43)[C@H](O)[C@@H]2O)[C@@H](O)[C@H]1O
- H2O [water]: CHEBI:15377; formula H2O, charge 0; SMILES O
Right side:
- ADP [ADP(3−)]: CHEBI:456216; formula C10H12N5O10P2, charge -3; SMILES Nc1ncnc2c1ncn2[C@@H]1O[C@H](COP(=O)([O-])OP(=O)([O-])[O-])[C@@H](O)[C@H]1O
- ATP [ATP(4−)]: CHEBI:30616; formula C10H12N5O13P3, charge -4; SMILES Nc1ncnc2c1ncn2[C@@H]1O[C@H](COP(=O)([O-])OP(=O)([O-])OP(=O)([O-])[O-])[C@@H](O)[C@H]1O
- 2 x H(+) [hydron]: CHEBI:15378; formula H, charge 1; SMILES [H+]
Reaction SMILES (left to right): NC1=NC=NC2=C1N=CN2[C@@H]1O[C@H](COP(=O)([O-])OP(=O)([O-])OP(=O)([O-])OP(=O)([O-])OP(=O)([O-])OC[C@H]2O[C@@H](N3/C=N\C4=C(N)N=CN=C43)[C@H](O)[C@@H]2O)[C@@H](O)[C@H]1O.[H]O[H]>>NC1=NC=NC2=C1N=CN2[C@@H]1O[C@H](COP(=O)([O-])OP(=O)([O-])[O-])[C@@H](O)[C@H]1O.NC1=NC=NC2=C1N=CN2[C@@H]1O[C@H](COP(=O)([O-])OP(=O)([O-])OP(=O)([O-])[O-])[C@@H](O)[C@H]1O.[H+].[H+]
Status: approved, chemically balanced.

Enzymes curated in Swiss-Prot (11 proteins, 8 organisms):
- Homo sapiens (Human): NUDT3 (O95989; experimental; PMID:10419486, PMID:10585413, PMID:12370170, PMID:34788624); NUDT4 (Q9NZJ9; physiological direction left-to-right; experimental; PMID:10777568)
- Mycolicibacterium smegmatis (strain ATCC 700084 / mc(2)155) (Mycobacterium smegmatis): mutT1 (A0QUZ2; experimental; PMID:28705712)
- Schizosaccharomyces pombe (strain 972 / ATCC 24843) (Fission yeast): aps1 (Q09790; experimental; PMID:10090752)
- Thermus thermophilus: ndx1 (Q75UV1; experimental; PMID:15024014)
- Bos taurus (Bovine): NUDT3 (A2VE79; by similarity)
- Mus musculus (Mouse): Nudt4 (Q8R2U6; physiological direction left-to-right; by similarity); Nudt3 (Q9JI46; by similarity)
- Pongo abelii (Sumatran orangutan) (Pongo pygmaeus abelii): NUDT4 (Q5RAF0; physiological direction left-to-right; by similarity)
- Rattus norvegicus (Rat): Nudt3 (Q566C7; by similarity); Nudt4 (Q99MY2; physiological direction left-to-right; by similarity)

Literature: PMID:15024014

Enzyme classification: EC 3.6.1.41, bis(5'-nucleosyl)-tetraphosphatase (symmetrical); EC 3.6.1.61, diadenosine hexaphosphate hydrolase (ATP-forming)
Cross-references: KEGG R09880; MetaCyc RXN-10966
Rhea entry RHEA:30527.
